# TunR - Desulfovibrionales

Organism: Desulfovibrionales
Source: RegPrecise 3
Regulator type: Transcription factor
Regulation mode: activator
Genomes: Desulfovibrio desulfuricans G20 (7 genes); Desulfovibrio vulgaris Hildenborough (4 genes); Desulfovibrio vulgaris str. Miyazaki F (17 genes); Desulfovibrio piger ATCC 29098 (1 genes); Desulfovibrio desulfuricans subsp. desulfuricans str. ATCC 27774 (7 genes); Desulfomicrobium baculatum DSM 4028 (4 genes); Desulfovibrio salexigens DSM 2638 (6 genes); Desulfovibrio magneticus RS-1 (16 genes)
Most common sites: TTGTCACGATTTTCAGGACATTCGTGACCG, CTGTCACGCATTTTATTTTTTTCGTGACCG, CGGTCACGAATGTCCTGAAAATCGTGACAA, CGGTCACCCTCATGGTGACGAACGTGACCG, CGGTCACGTTCGTCACCATGAGGGTGACCG, CGGTCACCACCCGGCAACATTCCGTGACCA

Regulated gene orthologs, most conserved first:
- modA (Molybdenum ABC transporter, periplasmic molybdenum-binding protein ModA (TC 3.A.1.8.1)): 8 of 8 genomes (Dde_3518, DVU0177, DvMF_2474, DESPIG_00488, Ddes_0168, Dbac_1581, Desal_0306, DMR_19530)
- modB (Molybdenum transport system permease protein ModB (TC 3.A.1.8.1)): 7 of 8 genomes (Dde_3519, DVU0181, DvMF_2478, Ddes_0169, Dbac_1578, Desal_0305, DMR_19540)
- modC (Molybdenum transport ATP-binding protein ModC (TC 3.A.1.8.1)): 7 of 8 genomes (Dde_3520, DVU0180, DvMF_2477, Ddes_0170, Dbac_1579, Desal_0304, DMR_19520)
- TunR (XerD family transcriptional regulator): 6 of 8 genomes (Dde_3517, DVU0179, DvMF_2476, Ddes_0167, Dbac_1580, DMR_12820)
- phsA (molybdopterin oxidoreductase): 3 of 8 genomes (DvMF_0320, Ddes_1667, DMR_08220)
- phsB (4Fe-4S ferredoxin, iron-sulfur binding domain protein): 3 of 8 genomes (DvMF_0319, Ddes_1666, DMR_08240)
- tupB (ABC-type tungstate transport system, periplasmic binding protein): 1 of 8 genomes (DvMF_2780)
- tupA (ABC-type tungstate transport system, permease protein): 1 of 8 genomes (DvMF_2781)
- tupC (ABC-type tungstate transport system, ATP-binding protein): 1 of 8 genomes (DvMF_2782)
- fdhE (formate dehydrogenase formation protein FdhE): 1 of 8 genomes (DvMF_1233)
- fdhD (Formate dehydrogenase chain D (EC 1.2.1.2)): 1 of 8 genomes (DvMF_1232)
- mobA (molybdopterin-guanine dinucleotide biosynthesis protein A, putative): 1 of 8 genomes (DvMF_1231)
- moaA (Molybdenum cofactor biosynthesis protein MoaA): 1 of 8 genomes (DvMF_1230)
- modE (Molybdate-responsive transcriptional regulator ModE): 1 of 8 genomes (DvMF_0650)

Biological process: Tungsten homeostasis; Molybdenum homeostasis
Effector: Molybdate; Tungsten
Regulator family: TunR
